Reaction: UDP-D-glucose + 2-Coumarate <-> UDP + trans-beta-D-Glucosyl-2-hydroxycinnamate (SABIO-RK)